Pathway figure: Inducers and regulators of IFNA production by plasmacytoid dendritic cell
Paper: Interferon pathway in SLE: one key to unlocking the mystery of the disease. Lars Rönnblom, et al. Lupus Sci Med. 2019;6(1):e000270. PMC6703304, F2
Automatic matches of the figure's words to Homo sapiens gene names (unchecked): APC, PDC, TLR7, TLR9

Caption: Inducers and regulators of IFN-α production by plasmacytoid dendritic cell. APC, antigen-presenting cell; GM-CSF, granulocyte-macrophage colony-stimulating factor; IC, immune complex; IFN, interferon; IL-3, interleukin 3; LFA1, lymphocyte function–associated antigen 1; MIP-1β, macrophage inflammatory protein-1β; NET, neutrophil extracellular traps; PECAM-1, platelet and endothelial cell adhesion molecule 1; ROS, reactive oxygen species.
